Adnp2: innate immunity interactions
Curated in InnateDB. Organism: Mus musculus.

Complex of 291 interactors (physical association; G3bp1 rna, Mug1 rna, Sepsecs rna, Kif24 rna, Rtn3 rna, Tmem210 rna, Bpifb5 rna, Bcas1 rna, Mamld1 rna, 4933411K16Rik rna, Mfge8 rna, Tead3 rna, Cope rna, P4htm rna, Dnttip1 rna, Rab11fip2 rna, Dnajc10 rna, Src rna, Fbxo28 rna, Fstl4 rna, Mrpl15 rna, Zc3h10 rna, Mob3b rna, Mt4 rna, Bdkrb1 rna, Hmox1 rna, 6030452D12Rik rna, Ubr3 rna, Ikbke rna, Ctnna1 rna, Dcaf7 rna, Kndc1 rna, Camk1g rna, Dcaf5 rna, Hira rna, Ranbp2 rna, Kpnb1 rna, Mink1 rna, BC025446 rna, 1700019G17Rik rna, Ddx17 rna, Taar9 rna, Pgf rna, Mapk8ip2 rna, Rps2 rna, Slc25a4 rna, Chid1 rna, Slc25a1 rna, Pycrl rna, Tmprss3 rna, Gm6460 rna, Draxin rna, Tnxb rna, Fus rna, Rangap1 rna, Stk17b rna, Gtpbp6 rna, Fgfr4 rna, Miox rna, 2310061C15Rik rna, Tnrc6c rna, Nlrc5 rna, Epn1 rna, Dlst rna, Neu1 rna, Asb13 rna, Rere rna, Luc7l2 rna, Srsf1 rna, Ccnc rna, Ebf4 rna, Chd4 rna, Mknk2 rna, Hadh rna, Scarf2 rna, 2310036O22Rik rna, Acsf2 rna, Cxcr4 rna, Ddi2 rna, Mtch2 rna, Zfp692 rna, Ifngr2 rna, March6 rna, Rundc3a rna, Snhg3 rna, Kpna2 rna, Sox15 rna, BC005537 rna, Hdac10 rna, Pcsk7 rna, Npm3 rna, Pfkl rna, Gabarap rna, Serpina10 rna, Ddx51 rna, Sdk2 rna, Csnk1g2 rna, Pi4ka rna, Rnf115 rna, Sumo3 rna, Gnpat rna, Masp2 rna, Tbrg4 rna, Vamp2 rna, Sdf2l1 rna, Alg9 rna, Cth rna, Parvg rna, Tssk5 rna, Sh3rf1 rna, Zranb2 rna, Sec24c rna, Recql5 rna, Psmd6 rna, Parl rna, Rsl24d1 rna, Rnf5 rna, Mdn1 rna, Rab4b rna, Rexo1 rna, Thumpd3 rna, Atp13a2 rna, Pou2af1 rna, Timm23 rna, Chd3 rna, Tmbim6 rna, Ifrd2 rna, Srsf5 rna, Gnas rna, Smg5 rna, Hnrnpab rna, Mal rna, Pex19 rna, Srpr rna, Rnf4 rna, Olfr1163 rna, Traf2 rna, Bap1 rna, Aspa rna, Shisa5 rna, Acaca rna, Ddx50 rna, Olfr684 rna, Rbx1 rna, Coq6 rna, Dtnb rna, Eif4g1 rna, Morc2a rna, Opn5 rna, Anapc2 rna, Lrrc33 rna, Rabggtb rna, Pdia6 rna, Tcf3 rna, Glt8d1 rna, Wdr61 rna, Inhbb rna, Adnp2 rna, Ilf3 rna, Ubp1 rna, Ranbp3 rna, R3hdm1 rna, Mcm7 rna, Xrn2 rna, Hiat1 rna, Mcm4 rna, Pa2g4 rna, P2rx4 rna, Dand5 rna, Slc29a1 rna, Elovl1 rna, Ccna2 rna, Rbm38 rna, Dtymk rna, Appbp2 rna, ORF61 rna, Mef2d rna, Mkrn1 rna, Tkt rna, Ddx49 rna, Dgkz rna, Amy1 rna, Nat10 rna, Ankzf1 rna, Cabin1 rna, Ptp4a2 rna, Lactb2 rna, Pml rna, Imp3 rna, Polr2d rna, Bst2 rna, Emd rna, 2010204K13Rik rna, D4Wsu53e rna, Lrrc71 rna, Rcl1 rna, Arhgap23 rna, Ahcy rna, Bhlhe40 rna, Cyb5r1 rna, Bag3 rna, Ivns1abp rna, Lphn1 rna, Ak2 rna, Spcs3 rna, Tug1 rna, Nedd8 rna, B4galt1 rna, Pitpnm2 rna, 2410001C21Rik rna, Actc1 rna, Rasal1 rna, Rnf123 rna, TDPOZ1 rna, 1300001I01Rik rna, Xrcc6bp1 rna, Rer1 rna, Cyb5b rna, Pcnp rna, Stmn1 rna, Nup62 rna, Gna11 rna, Ncapd2 rna, Dpp7 rna, Vipas39 rna, Arfgap1 rna, Cd72 rna, Mll2 rna, Klhdc2 rna, Mll3 rna, Rmnd1 rna, 2810008D09Rik rna, Wdr77 rna, Slc35c2 rna, Tlk2 rna, Pdcd6 rna, Irf3 rna, Rgl2 rna, Rrnad1 rna, Clk1 rna, BC005624 rna, Zcchc17 rna, Fermt3 rna, Dync1li1 rna, Ing4 rna, Ace rna, Mettl22 rna, Tef rna, Dnaja3 rna, Pafah1b3 rna, Pdcd11 rna, Atp2a1 rna, Sall1 rna, Ctsa rna, Atg4d rna, Rbm6 rna, Slc25a12 rna, Psmb7 rna, Dctn2 rna, Ino80 rna, Chtop rna, Fbxl3 rna, Bmi1 rna, Csnk1d rna, Arl1 rna, Clcn4-2 rna, Tuba3a rna, Oxct1 rna, Trim25 rna, Tbc1d23 rna, Pnp rna, Mbtd1 rna, Trim11 rna, Akt3 rna, Kif1c rna, Prpsap1 rna, Smap2 rna, Larp1 rna, Olfr456 rna, Supt4h1 rna, Spata2 rna, Uhrf1bp1l rna, Sae1 rna). rna immunoprecipitation, B cell, spleen, PMID 23553835